iECSE_1348: Histidine metabolism
Organism: Escherichia coli SE11
1 reaction.

1. Urocanase (URCN), EC 4.2.1.49
   H2O + Urocanate => 4-Imidazolone-5-propanoate  (cytosol) Closed in the default model.